Pathway: UMP biosynthesis via de novo pathway
Organism: Xylella fastidiosa (strain M12)

Class: Pyrimidine metabolism

Sub-pathway: orotate from (S)-dihydroorotate (quinone route)
Step 1 of 1: Dihydroorotate dehydrogenase (quinone), gene pyrD (Xfasm12_2143), UniProt B0U5I1, EC 1.3.5.2
  (S)-dihydroorotate + a quinone = orotate + a quinol [RHEA:30187]
  Cofactors: FMN
  Location: Cell membrane; Peripheral membrane protein
  Function: Catalyzes the conversion of dihydroorotate to orotate with quinone as electron acceptor.
  Evidence for the pathway: by sequence model

Sub-pathway: UMP from orotate
Step 1 of 2: Orotate phosphoribosyltransferase, gene pyrE (Xfasm12_0130), UniProt B0U1J0, EC 2.4.2.10
  orotidine 5'-phosphate + diphosphate = orotate + 5-phospho-alpha-D-ribose 1-diphosphate [RHEA:10380]
  Cofactors: Mg(2+)
  Function: Catalyzes the transfer of a ribosyl phosphate group from 5-phosphoribose 1-diphosphate to orotate, leading to the formation of orotidine monophosphate (OMP).
  Evidence for the pathway: by sequence model
Step 2 of 2: Orotidine 5'-phosphate decarboxylase, gene pyrF (Xfasm12_0029), UniProt B0U1D6, EC 4.1.1.23
  orotidine 5'-phosphate + H(+) = UMP + CO2 [RHEA:11596]
  Evidence for the pathway: by sequence model
